CPD-19786 (cpd37054) in ModelSEED biochemistry

formula C7H5O4R, charge 0; SMILES *C(=O)c1c(O)cc(O)cc1O

Synonyms: a 2-acylphloroglucinol

MetaCyc CPD-19786; ChEBI 134386

Consumed in:
- UDP-glucose + CPD-19786 <=> UDP + H+ + 2-acylphloroglucinol-2-glucosides (rxn40924, EC 2.4.1.358)
- DMAPP + CPD-19786 <=> PPi + CPD-19787 (rxn42539)